Pathway figure: Functional Characterization of a Ketoreductase-Encoding Gene med-ORF12 Involved in the Formation of a Stereospecific Pyran Ring during the Biosynthesis of an Antitumor Antibiotic Medermycin
Paper: Functional Characterization of a Ketoreductase-Encoding Gene med-ORF12 Involved in the Formation of a Stereospecific Pyran Ring during the Biosynthesis of an Antitumor Antibiotic Medermycin. Qiang He, et al. PLoS One. 2015;10(7):e0132431. PMC4498746, F1

Caption: A: three members of BIQ family shares opposite conFig uration at C3 and C15 (either 3S15R, or 3R15S). Two well-known antibiotics, daunorubicin and avermectin, have more than one stereospecific center and genes for stereochemical control at C13 and C5 for these two antibiotics respectively will be discussed in this study. B: Biosynthetic pathways of MED 2 and ACT 1 were proposed to share common earlier stages to produce a bicyclic intermediate 4. The formation of this intermediate was catalyzed by polyketide synthases (minimal PKS: KS, CLF and ACP) and related enzymes (KR, ARO and CYC). It could be converted into two shunt products (DMAC 5 and aloesaponarin II 6) in the actVI-ORF1-deficient mutant strain. The keto-reduction at C-3 of this bicyclic intermediate 4 in ACT 1 pathway was performed by ActVI-ORF1, probably by Med-ORF12 in MED 2 pathway, followed by spontaneous cyclization and dehydration, leading to the production of DNPA 7 with 3S configuration.
